Glycan: V4Fuc,III4Fuc-Lc6-Cer
KEGG glycan G01153
Also called: (Gal)3 (Glc)1 (GlcNAc)2 (LFuc)2 (Cer)1

Properties:
* Mass: 1347.2 (Cer)
* Composition: (Gal)3 (Glc)1 (GlcNAc)2 (LFuc)2 (Cer)1

Classification:
* Glycan epitopes [br08111.html]
* Cancer-associated carbohydrates [br08441.html] > Glycosphingolipid

Cross-references:
* CCSD
* GlyTouCan: G82106UN
* JCGGDB: JCGG-STR019562
* GlycoEpitope: EP0007 EP0090
